Regulator: GRM4
Type: protein
Organism: Homo sapiens
Identifier: Q14833
Protein name: Metabotropic glutamate receptor 4

Targets:
GRM4 up-regulates Excitatory_synaptic_transmission (phenotype) (indirect). PMID 24564659
GRM4 up-regulates the activity of GNAI1 by binding. PMID 35302493
GRM4 up-regulates the activity of GNAO1 by binding. PMID 37742189, PMID 35302493
GRM4 up-regulates the activity of GNAS by binding. PMID 20055706
GRM4 up-regulates the quantity of calcium(2+) (small molecule) by relocalization. PMID 29953871